Organism: Caenorhabditis elegans

Sub-pathway: L-cysteine from L-homocysteine and L-serine
Step 1 of 2: Cystathionine beta-synthase cbs-1, gene cbs-1, UniProt G5EFH8, EC 4.2.1.22
  L-homocysteine + L-serine = L,L-cystathionine + H2O [RHEA:10112] PMID:22240119
  Cofactors: pyridoxal 5'-phosphate
  Location: Cytoplasm
  Evidence for the pathway: by similarity
Step 1 of 2: Putative cystathionine beta-synthase cbs-2, gene cbs-2, UniProt Q9N4K2, EC 4.2.1.22
  L-homocysteine + L-serine = L,L-cystathionine + H2O [RHEA:10112]
  Cofactors: pyridoxal 5'-phosphate
  Location: Cytoplasm
  Evidence for the pathway: by similarity
Step 2 of 2: Putative cystathionine gamma-lyase 2, gene cth-2, UniProt P55216, EC 4.4.1.1
  L,L-cystathionine + H2O = 2-oxobutanoate + L-cysteine + NH4(+) [RHEA:14005]
  Cofactors: pyridoxal 5'-phosphate
  Location: Cytoplasm

Sub-pathway: L-cysteine from L-serine
Step 2 of 2: Cysteine synthase 1, gene cysl-1, UniProt Q93244, EC 2.5.1.47
  O-acetyl-L-serine + hydrogen sulfide = L-cysteine + acetate [RHEA:14829] PMID:24100226
  Cofactors: pyridoxal 5'-phosphate
  Function: Catalyzes the formation of cysteine and acetate from O-acetylserine and hydrogen sulfide (PubMed:22405203, PubMed:24100226). By metabolizing hydrogen sulfide produced by cysl-2-mediated cyanide assimilation, mediates resistance to P.aeruginosa infection (PubMed:21840852). Mediates survival in high levels of hydrogen sulfide (PubMed:22405203). By sequestering egl-9, which in turn promotes hif-1-mediated transcription, regulates behavioral responses to hypoxia (PubMed:22405203).
  Evidence for the pathway: curator inference
Step 2 of 2: Cysteine synthase 3, gene cysl-3, UniProt O01592, EC 2.5.1.47
  O-acetyl-L-serine + hydrogen sulfide = L-cysteine + acetate [RHEA:14829] PMID:24100226
  Cofactors: pyridoxal 5'-phosphate
  Function: Primarily catalyzes the formation of cysteine and acetate from O-acetylserine and hydrogen sulfide. Can also catalyze the formation of cysteine and acetate from S-sulfocysteine and hydrogen sulfide and the formation of cyanoalanine and hydrogen sulfide from either S-sulfocysteine or O-acetylserine and hydrogen cyanide.
  Evidence for the pathway: curator inference

Pathway: L-cysteine biosynthesis (amino-acid biosynthesis) in Caenorhabditis elegans.
